Organism: Shigella boydii serotype 18 (strain CDC 3083-94 / BS512)

Sub-pathway: phosphatidylethanolamine from CDP-diacylglycerol
Step 2 of 2: Phosphatidylserine decarboxylase proenzyme, gene psd (SbBS512_E4692), UniProt B2TY38, EC 4.1.1.65
  a 1,2-diacyl-sn-glycero-3-phospho-L-serine + H(+) = a 1,2-diacyl-sn-glycero-3-phosphoethanolamine + CO2 [RHEA:20828]
  Cofactors: pyruvate
  Location: Cell membrane; Peripheral membrane protein
  Evidence for the pathway: by sequence model

Pathway: phosphatidylethanolamine biosynthesis (phospholipid metabolism) in Shigella boydii serotype 18 (strain CDC 3083-94 / BS512).
